Relations of Homo sapiens USE1 in Comparative Toxicogenomics Database, through Pathway Commons
Pathway Commons computed the links between genes from records about chemicals. Many just mean that two genes share a chemical or a treatment in the cited papers.

USE1 has its expression controlled by NOG [PMID 27188386].
USE1 is affected by Lactic Acid [PMID 30851411]; N(alpha)-methyl-L-tryptophan [PMID 31054353]; Selenium [PMID 19244175]; Zinc deficiency [PMID 16870260]; all-trans-retinoic acid [PMID 33167477]; aristolochic acid A [PMID 33212167]; dorsomorphin [PMID 27188386]; doxorubicin [PMID 29803840]; thapsigargin [PMID 22378314]; tunicamycin [PMID 22378314, 29453283]; valproic acid [PMID 17963808, 23179753, 25979313, 26272509, 27188386, 29154799]; zinc dichloride [PMID 16870260].